Reaction: H2O + N-Acetyl-3-nitro-L-tyrosine methyl ester <-> Methanol + N-Acetyl-3-nitro-L-tyrosine (SABIO-RK)
MetaNetX Reaction: MNXR132253

Bacillus amyloliquefaciens: subtilisin (EC 3.4.21.62).
  - N-Acetyl-3-nitro-L-tyrosine methyl ester + H2O => N-Acetyl-3-nitro-L-tyrosine + Methanol; rate law Michaelis-Menten; pH 6.5, 25 °C; kcat 31.4 ± 1.6 s^-1, Km(N-Acetyl-3-nitro-L-tyrosine methyl ester) 0.0051 ± 0.0004 M, kcat/Km(N-Acetyl-3-nitro-L-tyrosine methyl ester) 6200 ± 600 M^-1 s^-1
Bacillus amyloliquefaciens: subtilisin (EC 3.4.21.62), apr (P00782). Source: Kinetic specificities of BPN' and Carlsberg subtilisins. Mapping the aromatic binding site (PMID 102640).
  - N-Acetyl-3-nitro-L-tyrosine methyl ester + H2O => Methanol + N-Acetyl-3-nitro-L-tyrosine; rate law Michaelis-Menten; pH 7.8, 25 °C; Km(N-Acetyl-3-nitro-L-tyrosine methyl ester) 0.0079 ± 0.0002 M, kcat 38 ± 0.6 s^-1, kcat/Km(N-Acetyl-3-nitro-L-tyrosine methyl ester) 4800 ± 100 M^-1 s^-1
Bacillus licheniformis: subtilisin (EC 3.4.21.62).
  - H2O + N-Acetyl-3-nitro-L-tyrosine methyl ester => Methanol + N-Acetyl-3-nitro-L-tyrosine; rate law Michaelis-Menten; pH 6.5, 25 °C; kcat 22 ± 1 s^-1, Km(N-Acetyl-3-nitro-L-tyrosine methyl ester) 0.0022 ± 0.0002 M, kcat/Km(N-Acetyl-3-nitro-L-tyrosine methyl ester) 1e+04 ± 1000 M^-1 s^-1
Bacillus licheniformis: subtilisin (EC 3.4.21.62), subC (P00780). Source: Kinetic specificities of BPN' and Carlsberg subtilisins. Mapping the aromatic binding site (PMID 102640).
  - N-Acetyl-3-nitro-L-tyrosine methyl ester + H2O => Methanol + N-Acetyl-3-nitro-L-tyrosine; rate law Michaelis-Menten; pH 7.8, 25 °C; kcat 349 ± 30 s^-1, Km(N-Acetyl-3-nitro-L-tyrosine methyl ester) 0.0312 ± 0.0028 M, kcat/Km(N-Acetyl-3-nitro-L-tyrosine methyl ester) 1.1e+04 ± 1500 M^-1 s^-1